Schematic model in which HMW FGF2-mediated FGF23 stimulation of chondrocyte differentiation and OA is partially through modulation of the Wnt/Beta-catenin pathway
FGF23 Regulates Wnt/β-Catenin Signaling-Mediated Osteoarthritis in Mice Overexpressing High-Molecular-Weight FGF2. Patience Meo Burt, et al. Endocrinology. 2018 Jun;159(6):2386-2396. PMC6457004, F5

Schematic model in which HMW FGF2-mediated FGF23 stimulation of chondrocyte differentiation and OA is partially through modulation of the Wnt/β-catenin pathway. Overexpression of HMW FGF2 enhances FGF23 expression, which results in enhanced Wnt7b and phospho-Lrp5 and reduced Sost and Dkk1 expression. Increased inactive phosphorylated Gsk3β and Axin2 allow β-catenin to accumulate and be translocated to the nucleus, where it binds lymphoid enhancer factor/T-cell factor (LEF/TCF)-promoting transcription of OA and chondrocyte hypertrophic genes. When HMW FGF2 is not overexpressed, there is less FGF23 expression, resulting in reduced Wnt7b and increased Sost and Dkk1 expression, ultimately leading to reduced Wnt/β-catenin signaling and less chondrocyte differentiation.

Automatic matches of the figure's words to Homo sapiens gene names (unchecked): SOST, FGF2, WNT7B, FGF23, AXIN2, CTNNB1, ADAMTS5
